Regulated entity: SPOP
Type: protein
Organism: Homo sapiens
Identifier: O43791
Protein name: Speckle-type POZ protein

Curated causal relations that act on it:
1-phosphatidyl-1D-myo-inositol 5-phosphate(3-) (small molecule) up-regulates the activity of SPOP by binding.
  Evidence (PMID 18218622; Homo sapiens, HEK-293 cell): Taken together, these data define a novel mechanism whereby the phosphoinositide PI5P leads to stimulation of Cul3-SPOP ubiquitin ligase activity and also implicate PIPKIIbeta as a key regulator of this signaling pathway through its association with the Cul3-SPOP complex.

LIMK2 (LIM domain kinase 2) down-regulates the activity of SPOP by phosphorylation at Ser226 (AARSPVFsAMFEHEM), Ser59 (IKSSTFSsGANDKLK), Ser171 (VQDSVNIsGQNTMNM).
  Evidence (PMID 33311589; Homo sapiens): LIMK2 phosphorylates SPOP at S59, S171 and S226. Together, these results depict that LIMK2-mediated SPOP degradation is a key mechanism that regulates AR stability.